RHEA:80683: 4-methylsalicylate + NADH + O2 + 2 H(+) = 4-methylcatechol + CO2 + NAD(+) + H2O

Left side:
- 4-methylsalicylate: CHEBI:231636; formula C8H7O3, charge -1; SMILES Cc1ccc(C(=O)[O-])c(O)c1
- NADH [NADH(2−)]: CHEBI:57945; formula C21H27N7O14P2, charge -2; SMILES NC(=O)C1=CN([C@@H]2O[C@H](COP(=O)([O-])OP(=O)([O-])OC[C@H]3O[C@@H](n4cnc5c(N)ncnc54)[C@H](O)[C@@H]3O)[C@@H](O)[C@H]2O)C=CC1
- O2 [dioxygen]: CHEBI:15379; formula O2, charge 0; SMILES O=O
- 2 x H(+) [hydron]: CHEBI:15378; formula H, charge 1; SMILES [H+]
Right side:
- 4-methylcatechol: CHEBI:17254; formula C7H8O2, charge 0; SMILES Cc1ccc(O)c(O)c1
- CO2 [carbon dioxide]: CHEBI:16526; formula CO2, charge 0; SMILES O=C=O
- NAD(+) [NAD(1−)]: CHEBI:57540; formula C21H26N7O14P2, charge -1; SMILES NC(=O)c1ccc[n+]([C@@H]2O[C@H](COP(=O)([O-])OP(=O)([O-])OC[C@H]3O[C@@H](n4cnc5c(N)ncnc54)[C@H](O)[C@@H]3O)[C@@H](O)[C@H]2O)c1
- H2O [water]: CHEBI:15377; formula H2O, charge 0; SMILES O
Reaction SMILES (left to right): CC1=CC=C(C(=O)[O-])C(O)=C1.NC(=O)C1=CN([C@@H]2O[C@H](COP(=O)([O-])OP(=O)([O-])OC[C@H]3O[C@@H](N4C=NC5=C4N=CN=C5N)[C@H](O)[C@@H]3O)[C@@H](O)[C@H]2O)C=CC1.O=O.[H+].[H+]>>CC1=CC(O)=C(O)C=C1.O=C=O.NC(=O)C1=CC=C[N+]([C@@H]2O[C@H](COP(=O)([O-])OP(=O)([O-])OC[C@H]3O[C@@H](N4C=NC5=C4N=CN=C5N)[C@H](O)[C@@H]3O)[C@@H](O)[C@H]2O)=C1.[H]O[H]
Status: approved, chemically balanced.
Cross-references: MetaCyc RXN-10078; KEGG R06939

Literature: PMID:17172348
